Naphthalene-1,4-diol (cpd10482) in ModelSEED biochemistry

formula C10H8O2, charge 0, mass 160.0; SMILES Oc1ccc(O)c2ccccc12; InChIKey PCILLCXFKWDRMK-UHFFFAOYSA-N

Synonyms: 1,4-Dihydroxynaphthalene; 1,4-Naphthohydroquinone

KEGG C14785

Formed in:
- 1-Naphthol => Naphthalene-1,4-diol (rxn04825)
- H2O + 1-Naphthol => 2 H+ + Naphthalene-1,4-diol (rxn33128)
- Naphthalene-1,4-diol [inside] <=> Naphthalene-1,4-diol [outside] (rxn33344)
Consumed in:
- Naphthalene-1,4-diol <=> 2 H+ + 1,4-Naphthoquinone (rxn04826)